AMP biosynthesis via salvage pathway in Borreliella burgdorferi (strain ATCC 35210 / DSM 4680 / CIP 102532 / B31) (Borrelia burgdorferi)

Class: Purine metabolism

Sub-pathway: AMP from ADP
Step 1 of 1: Adenylate kinase, gene adk (BB_0417), UniProt O51378, EC 2.7.4.3
  AMP + ATP = 2 ADP [RHEA:12973]
  Location: Cytoplasm
  Function: Catalyzes the reversible transfer of the terminal phosphate group between ATP and AMP. Plays an important role in cellular energy homeostasis and in adenine nucleotide metabolism.
  Evidence for the pathway: by sequence model

Sub-pathway: AMP from adenine
Step 1 of 1: Adenine phosphoribosyltransferase, gene apt (BB_0777), UniProt O51718, EC 2.4.2.7
  AMP + diphosphate = 5-phospho-alpha-D-ribose 1-diphosphate + adenine [RHEA:16609]
  Location: Cytoplasm
  Function: Catalyzes a salvage reaction resulting in the formation of AMP, that is energically less costly than de novo synthesis.
  Evidence for the pathway: by sequence model
